Curated chemical-gene interactions, Comparative Toxicogenomics Database
Organism: Danio rerio

The compound results in increased activity of protein:
- esr1 (PMID 25106122)

Compound: taleranol (MeSH C028226)
